Organism: Homo sapiens
Source: UniProt tissue, tissue

Members (28):
1. AQP1, BARX1, BCO1, BCO2, BEST2, CFH, CLCC1, EMP2, GNAT1, GPATCH3, GPR75, LINC00575, LRAT, MAPKAPK3, NHS, OCA2, OCRL, OPTC, OR51E2, PDZD7, PNPLA2, RDH5, SLC16A8, SLC46A1, STRA6, TSPAN10, USP45, ZNF644

Category: Retinal pigment epithelium